Organism: Actinobacteria
Source: RegPrecise 3
Regulator type: Transcription factor
Regulation mode: repressor
Genomes: Streptomyces coelicolor A3(2) (13 genes); Rhodococcus sp. RHA1 (15 genes); Corynebacterium efficiens YS-314 (17 genes); Streptomyces avermitilis MA-4680 (12 genes); Rhodococcus erythropolis PR4 (14 genes); Nocardia farcinica IFM 10152 (14 genes); Brevibacterium linens BL2 (11 genes); Arthrobacter sp. FB24 (14 genes); Acidothermus cellulolyticus 11B (6 genes); Kocuria rhizophila DC2201 (15 genes); Saccharopolyspora erythraea NRRL 2338 (8 genes); Arthrobacter chlorophenolicus A6 (15 genes); Streptomyces griseus subsp. griseus NBRC 13350 (11 genes); Saccharomonospora viridis DSM 43017 (10 genes); Nakamurella multipartita DSM 44233 (9 genes); Mycobacterium abscessus ATCC 19977 (13 genes); Rhodococcus opacus B4 (15 genes)
Most common sites: AGTAACCGAACGATCGGTCGGG, CCCGACCGATCGTTCGGTTACT, ACCAACCGATCATTCGGTAATA, GACGACCGAACAATCGGTAGGT, AATAACCGAATCTTCGGTCGGT, ACCGACCGAACGTACGGTGAAA

Regulated gene orthologs, most conserved first:
- paaA (Phenylacetate-CoA oxygenase, PaaA subunit): 17 of 17 genomes (SCO7471, RHA1_ro02859, CE0667, SAV_4354, RER_55500, nfa21610, BlinB01000722, Arth_3218, Acel_1443, KRH_02150, SACE_3544, Achl_2964, SGR_3741, Svir_26530, Namu_2491, MAB_0906, ROP_25820)
- paaB (Phenylacetate-CoA oxygenase, PaaB subunit): 17 of 17 genomes (SCO7472, RHA1_ro02858, CE0668, SAV_4353, RER_55490, nfa21620, BlinB01000723, Arth_3217, Acel_1442, KRH_02140, SACE_3545, Achl_2963, SGR_3740, Svir_26520, Namu_2490, MAB_0907, ROP_25810)
- paaC (Phenylacetate-CoA oxygenase, PaaC subunit): 17 of 17 genomes (SCO7473, RHA1_ro02857, CE0669, SAV_4352, RER_55480, nfa21630, BlinB01000724, Arth_3216, Acel_1441, KRH_02130, SACE_3546, Achl_2962, SGR_3739, Svir_26510, Namu_2489, MAB_0908, ROP_25800)
- paaD (Phenylacetate-CoA oxygenase, PaaD subunit): 17 of 17 genomes (SCO7474, RHA1_ro02856, CE0670, SAV_4351, RER_55470, nfa21640, BlinB01000725, Arth_3215, Acel_1440, KRH_02120, SACE_3547, Achl_2961, SGR_3738, Svir_26500, Namu_2488, MAB_0909, ROP_25790)
- paaE (Probable phenylacetic acid degradation NADH oxidoreductase paaE (EC 1.-.-.-)): 17 of 17 genomes (SCO7475, RHA1_ro02855, CE0671, SAV_4350, RER_55460, nfa21650, BlinB01000726, Arth_3214, Acel_1439, KRH_02110, SACE_3548, Achl_2960, SGR_3737, Svir_26490, Namu_2487, MAB_0910, ROP_25780)
- paaZ (Aldehyde dehydrogenase (EC 1.2.1.3), PaaZ): 17 of 17 genomes (SCO3835, RHA1_ro02864, CE0677, SAV_4358, RER_55550, nfa21550, BlinB01000711, Arth_3255, Acel_1435, KRH_02200, SACE_3543, Achl_3053, SGR_3745, Svir_26540, Namu_2485, MAB_0900c, ROP_25870)
- paaH (3-hydroxybutyryl-CoA dehydrogenase (EC 1.1.1.157)): 14 of 17 genomes (SCO3834, RHA1_ro02861, CE0675, SAV_4359, RER_55520, nfa21590, BlinB01000729, Arth_3266, KRH_02280, Achl_3061, Svir_26550, Namu_2482, MAB_0904, ROP_25840)
- paaR (Transcriptional regulator of phenylacetic acid degradation, TetR family): 14 of 17 genomes (SCO3833, RHA1_ro02633, CE0665, SAV_4360, RER_55540, nfa21560, KRH_02180, SACE_3541, Achl_3049, SGR_3746, Svir_26580, Namu_2483, MAB_0901c, ROP_23860)
- paaK (Phenylacetate-coenzyme A ligase (EC 6.2.1.30)): 14 of 17 genomes (SCO7469, RHA1_ro02854, CE0663, SAV_1257, RER_55450, nfa21660, Arth_3247, KRH_02170, SACE_3542, Achl_3048, SGR_6814, Svir_26570, MAB_0911, ROP_25770)
- paaI (Phenylacetic acid degradation protein PaaI, thioesterase): 11 of 17 genomes (SCO7470, RHA1_ro02866, CE0666, RER_55570, nfa21530, Arth_3246, KRH_02160, Achl_3047, Svir_26560, Namu_2481, ROP_25890)
- paaF (Enoyl-CoA hydratase (EC 4.2.1.17)): 10 of 17 genomes (RHA1_ro02862, CE0674, RER_55530, nfa21580, BlinB01000728, Arth_3267, KRH_02290, Achl_3062, MAB_0903, ROP_25850)
- paaG (Enoyl-CoA hydratase (EC 4.2.1.17)): 10 of 17 genomes (RHA1_ro02860, CE0672, RER_55510, nfa21600, BlinB01000730, Arth_3213, KRH_02100, Achl_2959, MAB_0905, ROP_25830)
- paaJ (Beta-ketoadipyl CoA thiolase (EC 2.3.1.-)): 9 of 17 genomes (RHA1_ro02863, CE0673, nfa21570, BlinB01000727, Arth_3268, KRH_02300, Achl_3063, MAB_0902, ROP_25860)
- paaT (Predicted phylacetic acid transporter PaaT): 8 of 17 genomes (RHA1_ro02082, CE0662, RER_44780, BlinB01000710, Arth_2568, KRH_02310, Achl_2302, ROP_17540)
- ethD (Possible ethyl tert-butyl ether degradation protein EthD): 5 of 17 genomes (RHA1_ro02865, RER_55560, nfa21540, MAB_0899c, ROP_25880)
- paaY (thioesterase superfamily protein): 4 of 17 genomes (CE0676, Arth_3256, KRH_02210, Achl_3054)
- bkdA (Branched-chain alpha-keto acid dehydrogenase, E1 component, alpha subunit (EC 1.2.4.4)): 3 of 17 genomes (SCO3831, SAV_4362, SGR_3748)
- bkdB (Branched-chain alpha-keto acid dehydrogenase, E1 component, beta subunit (EC 1.2.4.4)): 3 of 17 genomes (SCO3830, SAV_4363, SGR_3749)
- bkdC (Dihydrolipoamide acyltransferase component of branched-chain alpha-keto acid dehydrogenase complex (EC 2.3.1.168)): 3 of 17 genomes (SCO3829, SAV_4364, SGR_3750)
- hisE (phosphoribosyl-ATP diphosphatase): 1 of 17 genomes (CE1635)
- hisG (ATP phosphoribosyltransferase (EC 2.4.2.17)): 1 of 17 genomes (CE1634)

Regulog: PaaR - Actinobacteria
Biological process: Phenylacetic acid degradation
Effector: Phenylacetyl-CoA
Regulator family: TetR
